kekkon-1
KEGG ortholog K20230
Symbol: KEK1

[Pathways]
* MAPK signaling pathway - fly (map04013)

[Genes in model organisms]
* Drosophila melanogaster (fruit fly): kek1

[Cross-references]
* TC: 8.A.43.1.23

[References]
* Alvarado D et al. Knockouts of Kekkon1 define sequence elements essential for Drosophila epidermal growth factor receptor inhibition. Genetics 166:201-11 (2004) doi:10.1534/genetics.166.1.201
* Alvarado D et al. Bipartite inhibition of Drosophila epidermal growth factor receptor by the extracellular and transmembrane domains of Kekkon1. Genetics 167:187-202 (2004) doi:10.1534/genetics.167.1.187
